# NrdR regulon

Organism: Chlamydophila abortus S26/3
Source: RegPrecise 3
Regulator type: Transcription factor
Regulation mode: repressor
Size: 2 genes in 1 operons
Method: comparative genomics reconstruction; positions are relative to the first gene's start codon

Regulated operons:
Operon nrdA-nrdB
  Sites: TTCCTATATATGGTAT at -211 (score 5.7); TCACTACATATTGGGT at -179 (score 5.4)
  nrdA (CAB745): Ribonucleotide reductase of class Ia (aerobic), alpha subunit (EC 1.17.4.1)
  nrdB (CAB744): Ribonucleotide reductase of class Ia (aerobic), beta subunit (EC 1.17.4.1)

Biological process: Deoxyribonucleotide biosynthesis
Effector: Deoxyribonucleotides
Regulator family: NrdR
Regulator locus tag: CAB207
Regulog: NrdR - Chlamydiales
